MNXR114338: 2-dehydro-3-deoxy-L-galactonate:NAD+ 5-oxidoreductase

Reaction: NADH + 3-deoxy-D-glycero-2,5-hexodiulosonate + H(+) = NAD(+) + 2-dehydro-3-deoxy-L-galactonate
Mass and charge balanced.
EC numbers: 1.1.1.389 (2-dehydro-3-deoxy-L-galactonate 5-dehydrogenase)

The same reaction in each source database:
- KEGG R11035 (2-dehydro-3-deoxy-L-galactonate:NAD+ 5-oxidoreductase): 2-Dehydro-3-deoxy-L-galactonate + NAD+ <=> (4S)-4,6-Dihydroxy-2,5-dioxohexanoate + NADH + H+
- MetaCyc RXN-16964: 2-dehydro-3-deoxy-L-galactonate + NAD+ => 3-deoxy-D-glycero-2,5-hexodiulosonate + NADH + H+
- Rhea 47988: 2-dehydro-3-deoxy-L-galactonate + NAD(+) = 3-deoxy-D-glycero-2,5-hexodiulosonate + NADH + H(+)
- ModelSEED rxn46576: NAD + 2-keto-3-deoxy-L-galactonate = NADH + H+ + 2,5-Diketo-3-deoxy-D-gluconate
